Organism: Homo sapiens
Type: enzyme
Location: Nucleus (Probable)
General function: Involved in sequence-specific DNA binding transcription factor activity
Specific function: Ligand-activated transcription factor. Receptor for bile acids such as chenodeoxycholic acid, lithocholic acid and deoxycholic acid. Represses the transcription of the cholesterol 7-alpha-hydroxylase gene (CYP7A1) through the induction of NR0B2 or FGF19 expression, via two distinct mechanisms. Activates the intestinal bile acid-binding protein (IBABP). Activates the transcription of bile salt export pump ABCB11 by directly recruiting histone methyltransferase CARM1 to this locus
Domains: Hormone_recep (PF00104), zf-C4 (PF00105)

Associated metabolites:
Deoxycholic acid; Lithocholic acid

Gene Ontology:
Component: organelle; membrane-bounded organelle; intracellular membrane-bounded organelle; nucleus
Function: ion binding; cation binding; metal ion binding; binding; transition metal ion binding; zinc ion binding; molecular transducer activity; signal transducer activity; nucleic acid binding; dna binding; receptor activity; sequence-specific dna binding; ligand-dependent nuclear receptor activity; steroid hormone receptor activity; sequence-specific dna binding transcription factor activity
Process: biological regulation; regulation of biological process; regulation of metabolic process; regulation of macromolecule metabolic process; regulation of gene expression; regulation of transcription; regulation of transcription, dna-dependent

References:
PMID 14702039, PMID 15489334, PMID 16541075, PMID 12917342, PMID 12062799, PMID 10334992, PMID 10334993, PMID 12815072, PMID 15471871, PMID 12718892, PMID 12718893, PMID 18621523, PMID 18391212, PMID 19410460, PMID 19586769, PMID 19159286, PMID 20095622

Protein: Bile acid receptor (gene NR1H4, UniProt Q96RI1, HMDBP02506, locus 12q23.1); also called Farnesoid X-activated receptor, Farnesol receptor HRR-1, Nuclear receptor subfamily 1 group H member 4, RXR-interacting protein 14, Retinoid X receptor-interacting protein 14